Fibroblast growth factor receptor 1 (FGFR1)–B klotho complex plays roles in endothelial homeostasis
N‐acetyl‐seryl‐aspartyl‐lysyl‐proline is a valuable endogenous antifibrotic peptide for kidney fibrosis in diabetes: An update and translational aspects. Keizo Kanasaki. J Diabetes Investig. 2020 May;11(3):516-526. PMC7232267, F4

Fibroblast growth factor receptor 1 (FGFR1)–β klotho complex plays roles in endothelial homeostasis. (a) In normal endothelial cells, N‐acetyl‐seryl‐aspartyl‐lysyl‐proline (AcSDKP)‐induced FGFR1 levels and FGFR1–KLB complex. Such FGFR1–KLB complex is essential for the endothelial homeostasis by inhibiting both smad3 and mitogen‐activated protein kinase kinase (MEK)–extracellular signal‐regulated kinases (ERK) signaling pathway. (b) In the endothelial cells with KLB deficiency, MEK–ERK pathway dependent EndMT could be induced. KLB deficiency is not associated with alteration in FGFR1 levels in endothelial cells. AcSDKP cannot inhibit MEK–ERK pathway‐dependent EndMT in KLB‐deficient endothelial cells. (c) In the endothelial cells with FGFR1 deficiency, KLB levels are also significantly diminished, and both smad3 and the MEK–ERK pathway are activated. FGFR1‐deficient endothelial cells also show AcSDKP‐resistant endothelial mesenchymal transition (EndMT).

Candidate Homo sapiens genes, from OCR of the figure and alias matching: FGF19, FGF21, KLB, SMAD3, FGFR1
